31-norcycloartenone (cpd46436) in ModelSEED biochemistry

formula C29H46O, charge 0, mass 410.682; SMILES CC(C)=CCC[C@@H](C)[C@H]1CC[C@@]2(C)[C@@H]3CC[C@H]4[C@H](C)C(=O)CC[C@@]45C[C@@]35CC[C@]12C; InChIKey DNRVHCHSZDHKIM-XJXRDSNCSA-N

Synonyms: (9beta)-4beta-demethyl-9,19-cyclolanost-24-en-3-one

MetaCyc CPD-23709

Formed in:
- NAD + (3beta,9beta)-4alpha-demethyl-4alpha-carboxy-9,19-cyclolanost-24-en-3-ol <=> NADH + CO2 + 31-norcycloartenone (rxn57330)
- NADP + 31-norcycloartenol <=> NADPH + H+ + 31-norcycloartenone (rxn59094)